Type: synthetic organic, approved drug

Targets:
1. epidermal growth factor receptor [EGFR] (inhibitor, inhibition; pIC50 6.2; human)
2. erb-b2 receptor tyrosine kinase 2 [ERBB2] (inhibitor, inhibition; pIC50 7.9; human)

Ligand: zongertinib